Organism: Homo sapiens
Source: ICELLNET, subfamily

Members (49):
- COL10A1, COL11A1, COL11A2, COL12A1, COL13A1, COL14A1, COL15A1, COL16A1, COL17A1, COL18A1, COL19A1, COL1A1, COL1A2, COL20A1, COL21A1, COL22A1, COL24A1, COL26A1, COL27A1, COL28A1, COL2A1, COL3A1, COL4A1, COL4A2, COL4A3, COL4A4, COL4A5, COL4A6, COL5A1, COL5A2, COL5A3, COL6A1, COL6A2, COL6A3, COL6A5, COL6A6, COL7A1, COL8A1, COL8A2, COL9A1, COL9A2, COL9A3, DDR1, DDR2, ITGA1, ITGA10, ITGA11, ITGA2, ITGB1

Category: COL